RHEA:62696: 4 tellimagrandin II + O2 = 2 cornusiin E + 2 H2O

Participants:
- 4 x tellimagrandin II [tellimagrandin II(2−)]: CHEBI:145905; formula C41H28O26, charge -2; SMILES O=C(O[C@@H]1O[C@@H]2COC(=O)c3cc(O)c(O)c(O)c3-c3c(cc(O)c(O)c3[O-])C(=O)O[C@H]2[C@H](OC(=O)c2cc(O)c(O)c(O)c2)[C@H]1OC(=O)c1cc(O)c(O)c(O)c1)c1cc(O)c([O-])c(O)c1
- O2 [dioxygen]: CHEBI:15379; formula O2, charge 0; SMILES O=O
- 2 x cornusiin E [cornusiin E(4−)]: CHEBI:145907; formula C82H54O52, charge -4; SMILES O=C(O[C@@H]1O[C@@H]2COC(=O)c3cc(O)c(O)c(O)c3-c3c(cc(Oc4c(C(=O)O[C@@H]5O[C@@H]6COC(=O)c7cc(O)c(O)c(O)c7-c7c(cc(O)c(O)c7[O-])C(=O)O[C@H]6[C@H](OC(=O)c6cc(O)c(O)c(O)c6)[C@H]5OC(=O)c5cc(O)c(O)c(O)c5)cc(O)c([O-])c4O)c([O-])c3[O-])C(=O)O[C@H]2[C@H](OC(=O)c2cc(O)c(O)c(O)c2)[C@H]1OC(=O)c1cc(O)c(O)c(O)c1)c1cc(O)c(O)c(O)c1
- 2 x H2O [water]: CHEBI:15377; formula H2O, charge 0; SMILES O
Reaction SMILES (left to right): O=C(O[C@@H]1O[C@@H]2COC(=O)C3=CC(O)=C(O)C(O)=C3C3=C(C=C(O)C(O)=C3[O-])C(=O)O[C@H]2[C@H](OC(=O)C2=CC(O)=C(O)C(O)=C2)[C@H]1OC(=O)C1=CC(O)=C(O)C(O)=C1)C1=CC(O)=C([O-])C(O)=C1.O=C(O[C@@H]1O[C@@H]2COC(=O)C3=CC(O)=C(O)C(O)=C3C3=C(C=C(O)C(O)=C3[O-])C(=O)O[C@H]2[C@H](OC(=O)C2=CC(O)=C(O)C(O)=C2)[C@H]1OC(=O)C1=CC(O)=C(O)C(O)=C1)C1=CC(O)=C([O-])C(O)=C1.O=C(O[C@@H]1O[C@@H]2COC(=O)C3=CC(O)=C(O)C(O)=C3C3=C(C=C(O)C(O)=C3[O-])C(=O)O[C@H]2[C@H](OC(=O)C2=CC(O)=C(O)C(O)=C2)[C@H]1OC(=O)C1=CC(O)=C(O)C(O)=C1)C1=CC(O)=C([O-])C(O)=C1.O=C(O[C@@H]1O[C@@H]2COC(=O)C3=CC(O)=C(O)C(O)=C3C3=C(C=C(O)C(O)=C3[O-])C(=O)O[C@H]2[C@H](OC(=O)C2=CC(O)=C(O)C(O)=C2)[C@H]1OC(=O)C1=CC(O)=C(O)C(O)=C1)C1=CC(O)=C([O-])C(O)=C1.O=O>>O=C(O[C@@H]1O[C@@H]2COC(=O)C3=CC(O)=C(O)C(O)=C3C3=C(C=C(OC4=C(C(=O)O[C@@H]5O[C@@H]6COC(=O)C7=CC(O)=C(O)C(O)=C7C7=C(C=C(O)C(O)=C7[O-])C(=O)O[C@H]6[C@H](OC(=O)C6=CC(O)=C(O)C(O)=C6)[C@H]5OC(=O)C5=CC(O)=C(O)C(O)=C5)C=C(O)C([O-])=C4O)C([O-])=C3[O-])C(=O)O[C@H]2[C@H](OC(=O)C2=CC(O)=C(O)C(O)=C2)[C@H]1OC(=O)C1=CC(O)=C(O)C(O)=C1)C1=CC(O)=C(O)C(O)=C1.O=C(O[C@@H]1O[C@@H]2COC(=O)C3=CC(O)=C(O)C(O)=C3C3=C(C=C(OC4=C(C(=O)O[C@@H]5O[C@@H]6COC(=O)C7=CC(O)=C(O)C(O)=C7C7=C(C=C(O)C(O)=C7[O-])C(=O)O[C@H]6[C@H](OC(=O)C6=CC(O)=C(O)C(O)=C6)[C@H]5OC(=O)C5=CC(O)=C(O)C(O)=C5)C=C(O)C([O-])=C4O)C([O-])=C3[O-])C(=O)O[C@H]2[C@H](OC(=O)C2=CC(O)=C(O)C(O)=C2)[C@H]1OC(=O)C1=CC(O)=C(O)C(O)=C1)C1=CC(O)=C(O)C(O)=C1.[H]O[H].[H]O[H]
Status: approved, chemically balanced.
Cross-references: MetaCyc RXN-8720

Literature: PMID:14599517, PMID:16153405, PMID:12946409
